MetaCyc pathway: aspyridone A biosynthesis

4 reactions in ModelSEED biochemistry, ordered through shared intermediates.

1. rxn46653 | aspyridone A synthetase | 2 S-Adenosyl-L-methionine + Acetyl-CoA + 4 H+ + 3 Malonyl-CoA + ACP + 4 NADH-P-OR-NOP <=> 2 H2O + 4 CoA + 3 CO2 + 2 S-Adenosyl-homocysteine + 4 NAD-P-OR-NOP + CPD-17151
2. rxn44871 | aspyridone A synthetase | ATP + L-Tyrosine + CPD-17151 <=> PPi + AMP + H+ + ACP + preaspyridone A
3. rxn41557 | preaspyridone A hydroxylase | O2 + 2 H+ + NADH-P-OR-NOP + preaspyridone A <=> H2O + NAD-P-OR-NOP + 14-hydroxypreaspyridone A
4. rxn47670 | unnamed reaction | O2 + H+ + NADH-P-OR-NOP + preaspyridone A <=> 2 H2O + NAD-P-OR-NOP + aspyridone A

Classes: Polyketide Biosynthesis; Secondary Metabolite Biosynthesis